Organism: Escherichia coli K-12 MG1655
Source: RegulonDB 14.5
Location: 3186025-3191696, forward strand
Promoter sequences: the transcription start is the capital letter

Genes in order:
1. yqiG (b3046): putative outer membrane usher protein YqiG
2. insC5 (b3044): IS2 insertion element repressor InsA
3. insCD5 (None): IS2 element transposase InsAB'
4. insD5 (b3045): IS2 insertion element protein InsB
5. yqiH (b3047): putative fimbrial chaperone YqiH
6. yqiI (b3048): putative fimbrial protein YqiI

Transcription units:
- yqiG, insC5, insCD5, insD5, yqiH, yqiI, from promoter insC-5p (sigma38), start 15 from yqiG, sequence gttcgcccggccacatcattaacggattaatgataagtggatcagatgtataaaaaattaAaattaaccacaataagcgaa. Weak evidence, PMID 21398637.

Operon: insC5CD5D5-yqiHIG
